Transport systems of one family in the Transporter Classification Database (Recognized transporters of unknown biochemical mechanism).

The dipicolinic acid (DPA) transporter, SpoVAA - SpoVAF.
  Example: SpoVAA-F of Bacillus subtilis SpoVAA (200 aas; 2 TMSs) (P40866) SpoVAB (141 aas; 4 TMSs) (P40867) SpoVAC (150 aas; 4 TMSs) (P31845) SpoVAD (339 aas; 0 TMSs) (P40869) SpoVAE (323 aas; 6 TMSs) (P40870) SpoVAF (492 aas; 6 TMSs; homologue of GerA) (P40868) [Gram-positive bacteria]
  Substrates: diphenylamine, picolinic acid
  Proteins: spoVAF (P31845) - Stage V sporulation protein AF - Bacillus subtilis (strain 168) - 6 TMS - Cell membrane / Multi-pass membrane protein; spoVAA (P40866) - Stage V sporulation protein AA - Bacillus subtilis (strain 168) - 2 TMS - Cell membrane / Multi-pass membrane protein; spoVAB (P40867) - Stage V sporulation protein AB - Bacillus subtilis (strain 168) - 4 TMS - Cell membrane / Multi-pass membrane protein; spoVAC (P40868) - Stage V sporulation protein AC - Bacillus subtilis (strain 168) - 4 TMS - Cell membrane / Multi-pass membrane protein; spoVAD (P40869) - Stage V sporulation protein AD - Bacillus subtilis (strain 168) - Cell membrane / Multi-pass membrane protein; spoVAEA (P40870) - Stage V sporulation protein AE - Bacillus subtilis (strain 168) - Cell membrane / Multi-pass membrane protein
  Structures: 3LM6
  PMIDs: 3926949, 8969508, 9384377, 19383706, 7934829, 1368705

The GerB germinant receptor protein (Wilson et al., 2011).
  Substrates: ion, cation

This is The Dipicolinic Acid Transporter (DPA-T) Family (TC 9.A.11).